Data on one enzyme class from the literature (BRENDA) (part 4 of 4)
Reaction: AMP + sulfite + acceptor = adenylyl sulfate + reduced acceptor

Oxidation stability:
- oxygen causes complete loss of activity; Bacillus subtilis [Berndt 2004]

Crystal structure:
- dynamic light scattering, ultracentrifugation, and electron paramagnetic resonance methods; Megalodesulfovibrio gigas [Fang 2011]
- hanging drop vapor diffusion method, using 0.1 M HEPES pH 7.5, 0.1 M NaCl, 2.0 M ammonium sulfate and 15% (v/v) glycerol, at 4°C; Desulfovibrio vulgaris [Ogata 2008]
- hanging drop vapor diffusion method, using 20% (w/v) PEG 6000 and 60 mM ammonium sulfate in Tris buffer (0.1 M, pH 7.0), at 18°C; Megalodesulfovibrio gigas [Chiang 2009]
- hanging-drop vapour-diffusion method using PEG 4000 as precipitant. Crystals grow in space group P2(1)2(1)2(1), with unit-cell parameters a = 72.4, b = 113.2, c = 194.0 A. The asymmetric unit probably contains two units. The crystals diffract beyond 2 A resolution and are suitable for X-ray structure analysis; Archaeoglobus fulgidus [Roth 2000]
- the structures of the enzyme in the two-electron reduced state and with sulfite bound to FAD are reported at 1.6 A and 2.5 A resolution, respectively; Archaeoglobus fulgidus [Fritz 2002a]

Cloning:
- expressed in Eschericha coli as the N-terminal reductase domain (AcAPR1-N) and the C-terminal glutaredoxin domain (AcAPR1-C). Recombinant full-length ATP sulfurylase (AcATPS1) and recombinant full length adenosine-5'-phosphosulfate reductase (AcAPR1) from Allium cepa can form a physical association; Allium cepa [Cumming 2007]
- expressed in Escherichia coli; Mycobacterium tuberculosis, Ulva intestinalis, Pseudomonas aeruginosa, Brassica juncea, Acidithiobacillus ferrooxidans [Carroll 2005a, Kim 2006, Kim 2007, Kim 2005, Minglin 2005, Carroll 2005b, Zheng 2009]
- expressed in Escherichia coli JM109 cells; Megalodesulfovibrio gigas [Chiang 2009]
- expressed in Zea mays; Pseudomonas aeruginosa [Martin 2005]
- expression in Escherichia coli; Catharanthus roseus [Prior 1999]
- expression in Escherichia coli of a recombinant His-tagged protein and several mutants; Pseudomonas aeruginosa [Kim 2004]
- expression in Escherichia coli of a tagged recombinant protein; Bacillus subtilis [Berndt 2004]
- full-length AprBA sequences from 20 phylogenetically distinct sulfate-reducing prokaryotes and sulfuroxidizing bacteria species are used for homology modeling. Based on the comparative models, there are no significant structural differences between dissimilatory APS reductases from sulfate-reducing prokaryotes and sulfur-oxidizing bacteria. This might be indicative for a similar catalytic process of APS reduction/sulfite oxidation; Pyrobaculum aerophilum, Thermodesulfobacterium commune, Thermodesulfovibrio yellowstonii, Allochromatium vinosum, Desulfovibrio vulgaris, Desulfovibrio desulfuricans, Desulfobulbus sp., Olavius algarvensis, Syntrophobacter fumaroxidans, Desulforamulus reducens, Thiobacillus denitrificans, Caldivirga maquilingensis, Chlorobaculum tepidum, Candidatus Pelagibacter ubique [Meyer 2008]
- gene apsA, PCR-based DNA and amino acid sequence determination and analysis, phylogenetic analysis, expression in Escherichia coli; Desulfovibrio vulgaris [Ben-Dov 2007]
- genes aprA and aprB, DNA and amino acid sequence determination and phylogenetic analysis, AprBA tree topology and the composition/arrangement of the apr gene loci, overview; Thiobacillus denitrificans, Chlorobaculum tepidum, Allochromatium vinosum, Thiocapsa roseopersicina, Lamprocystis purpurea, Thiocystis violascens, Thiocystis gelatinosa, Chlorobium phaeobacteroides, Chlorobium chlorochromatii, Pelodictyon clathratiforme, Olavius algarvensis, Candidatus Endoriftia persephone, Candidatus Ruthia magnifica, Chlorobium limicola, Chlorobaculum limnaeum [Meyer 2007]
- localized expression in plastids of Arabidopsis thaliana, transgenic plants accumulate sulfite, thiosulfate, cysteine and gluthatione; Pseudomonas aeruginosa [Tsakraklides 2002]
- overexpression in Escherichia coli; Arabidopsis thaliana, Lemna minor [Kopriva 2001]
- overexpression of a His-tagged recombinant protein in Escherichia coli; Arabidopsis thaliana [Vauclare 2002]

Purification:
- DE-52 column chromatography, macro-DEAE column chromatography, and hydroxyapatite column chromatography; Megalodesulfovibrio gigas [Chiang 2009]
- DEAE-Biogel A chromatography, Source 15 column chromatography, and Superdex 200 column chromatography; Desulfovibrio aminophilus [Lopez-Cortes 2005]
- DEAE-Toyopearl 650S column chromatography, Sephacryl S-200 gel filtration, and Superdex 200 gel filtration; Desulfovibrio vulgaris [Ogata 2008]
- G100A; Desulfovibrio desulfuricans [Odom 1991]
- HiTrap chelating column chromatography; Mycobacterium tuberculosis [Carroll 2005b]
- isolated under the exclusion of oxygen; Archaeoglobus fulgidus [Roth 2000]
- Ni2+ affinity chromatography; Ulva intestinalis [Kim 2006]
- Ni2+-affinity column chromatography; Ulva intestinalis [Kim 2007]
- partial purification by ammonium sulfate precipitation and Q-Sepharose column chromatography; uncultured Desulfoarculaceae bacterium [Basen 2011]
- purification of a recombinant His-tagged protein and several mutants by Ni2+ affinity chromatography; Pseudomonas aeruginosa [Kim 2004]
- purification of a recombinant tagged protein by chitin affinity chromatography; Bacillus subtilis [Berndt 2004]

Renaturation:
- the inactive 2Fe-2S form can be converted into the 4Fe-4S form by adding an iron-sulfur cluster synthesizing-protein from Synechocystis, restoring the activity; Bacillus subtilis [Berndt 2004]

Application:
- agriculture (coexpression of Escherichia coli aspartate kinase AKIII and Pseudomonas aeruginosa adenylylsulfate reductase in Medicago sativa. Compared to the wild-type alfalfa, the content of cysteine increases by 30% and that of methionine increases by 60%. A substantial increase in the abundance of essential amino acids, such as aspartate and lysine, is found. The total amino acid content and the forage biomass tested show no significant changes in the transgenic plants); Pseudomonas aeruginosa [Tong 2014]
- analysis (luciferase-based method for measurement of 5'-adenylylsulfate reductase. The assay measures AMP production using an enzyme-coupled system that generates luminescence. The method can be used for both endpoint and continuous assays, utilizing pure enzyme preparations as well as crude protein extracts. The assay is suited to high-throughput sample analysis); Ulva intestinalis [Xiang 2014]
- analysis (the gene apsA is used for quantitative determination of the organism in wastewater, overview); Desulfovibrio vulgaris [Ben-Dov 2007]
- environmental protection (the gene apsA is used for quantitative determination of the organism in wastewater, overview); Desulfovibrio vulgaris [Ben-Dov 2007]
- synthesis (production of adenosine 5'-phosphosulfate labeled with either 14C or 35S); Thiobacillus denitrificans [Adams 1971]

Enzyme: EC 1.8.99.2: adenylyl-sulfate reductase.
Names used:
- 5'-adenylyl sulfate reductase; Ulva intestinalis [Kim 2006]
- 5'-adenylylsulfate reductase; Pseudomonas aeruginosa [Kim 2005, Martin 2005]
- 5-adenylylsulfate reductase; Ulva intestinalis [Kim 2007]
- AcAPR1; Allium cepa [Cumming 2007]
- adenosine 5'-phosphosulfate reductase; Archaeoglobus fulgidus, Arabidopsis thaliana, Mycobacterium tuberculosis, Desulfovibrio aminophilus, Astragalus bisulcatus, Astragalus crotalariae, Astragalus racemosus, Astragalus cicer, Astragalus pectinatus, Astragalus tephrosioides, Astragalus canadensis, Astragalus crassicarpus, Acidithiobacillus ferrooxidans, Megalodesulfovibrio gigas [Fritz 2002a, Vauclare 2002, Carroll 2005a, Lopez-Cortes 2005, Gao 2007, Sors 2005, Cosconati 2008, Koprivova 2008, Zheng 2009, Chiang 2009, Fang 2011]
- adenosine phosphosulfate reductase; Desulfovibrio vulgaris [Sim 2019]
- adenosine-5'-phosphosulfate reductase; Archaeoglobus fulgidus, Arabidopsis thaliana, Mycobacterium tuberculosis, Allium cepa, Desulfovibrio vulgaris, Thiobacillus denitrificans, Chlorobaculum tepidum, Allochromatium vinosum, Thiocapsa roseopersicina, Lamprocystis purpurea, Thiocystis violascens, Thiocystis gelatinosa, Chlorobium phaeobacteroides, Chlorobium chlorochromatii, Pelodictyon clathratiforme, Olavius algarvensis, Candidatus Endoriftia persephone, Candidatus Ruthia magnifica, Chlorobium limicola, Chlorobaculum limnaeum, uncultured Desulfoarculaceae bacterium, Desulfovibrio desulfuricans, Desulfovibrio piger, Desulfovibrio sp. 10, Desulfovibrio sp. TC2, Desulfotomaculum sp. TC3, Desulfomicrobium sp. TC4, Desulfomicrobium orale [Fritz 2005, Lee 2005, Carroll 2005b, Cumming 2007, Ben-Dov 2007, Meyer 2007, Basen 2011, Kushkevych 2020]
- adenylyl sulfate reductase; Archaeoglobus fulgidus [Lampreia 1991]
- adenylylsulfate reductase; Desulfovibrio vulgaris, Megalodesulfovibrio gigas, Archaeoglobus fulgidus [Ogata 2008, Chiang 2009, Fang 2011, Dos Santos 2014]
- adenylylsulphate reductase; Archaeoglobus fulgidus [Speich 1994]
- APR; Arabidopsis thaliana, Pseudomonas aeruginosa, Mycobacterium tuberculosis, Astragalus bisulcatus, Astragalus crotalariae, Astragalus racemosus, Astragalus cicer, Astragalus pectinatus, Astragalus tephrosioides, Astragalus canadensis, Astragalus crassicarpus, Allium cepa, uncultured Desulfoarculaceae bacterium, Ulva intestinalis [Vauclare 2002, Kim 2005, Gao 2007, Sors 2005, Cumming 2007, Basen 2011, Xiang 2014]
- APR1 (isoform); Arabidopsis thaliana [Koprivova 2008]
- APR2 (isoform); Arabidopsis thaliana [Koprivova 2008]
- APR3 (isoform); Arabidopsis thaliana [Koprivova 2008]
- AprA (alpha-subunit); Desulfovibrio vulgaris, Oleidesulfovibrio alaskensis [Krumholz 2013]
- AprB (small subunit); uncultured Desulfoarculaceae bacterium [Basen 2011]
- AprBA; Pyrobaculum aerophilum, Thermodesulfobacterium commune, Thermodesulfovibrio yellowstonii, Desulfotalea psychrophila, Allochromatium vinosum, Desulfovibrio vulgaris, Desulfovibrio desulfuricans, Desulfobulbus sp., Olavius algarvensis, Syntrophobacter fumaroxidans, Desulforamulus reducens, Thiobacillus denitrificans, Caldivirga maquilingensis, Chlorobaculum tepidum, Candidatus Pelagibacter ubique, Thiocapsa roseopersicina, Lamprocystis purpurea, Thiocystis violascens, Thiocystis gelatinosa, Chlorobium phaeobacteroides, Chlorobium chlorochromatii, Pelodictyon clathratiforme, Candidatus Endoriftia persephone, Candidatus Ruthia magnifica, Chlorobium limicola, Chlorobaculum limnaeum [Meyer 2008, Meyer 2007]
- APS reductase; Archaeoglobus fulgidus, Pseudomonas aeruginosa, Allium cepa, Desulfovibrio vulgaris, Thiobacillus denitrificans, Chlorobaculum tepidum, Allochromatium vinosum, Thiocapsa roseopersicina, Lamprocystis purpurea, Thiocystis violascens, Thiocystis gelatinosa, Chlorobium phaeobacteroides, Chlorobium chlorochromatii, Pelodictyon clathratiforme, Olavius algarvensis, Candidatus Endoriftia persephone, Candidatus Ruthia magnifica, Chlorobium limicola, Chlorobaculum limnaeum, Acidithiobacillus ferrooxidans, Megalodesulfovibrio gigas, uncultured Desulfoarculaceae bacterium, Desulfovibrio desulfuricans, Desulfovibrio piger, Desulfovibrio sp. 10, Desulfovibrio sp. TC2, Desulfotomaculum sp. TC3, Desulfomicrobium sp. TC4, Desulfomicrobium orale [Fritz 2002a, Kim 2004, Cumming 2007, Ben-Dov 2007, Meyer 2007, Ogata 2008, Zheng 2009, Chiang 2009, Roth 2000, Lampreia 1991, Speich 1994, Fang 2011, Basen 2011, Kushkevych 2020, Sim 2019]
- APSR; Mycobacterium tuberculosis, Megalodesulfovibrio gigas, Archaeoglobus fulgidus [Cosconati 2008, Chiang 2009, Fang 2011, Dos Santos 2014]
- AR; Arabidopsis thaliana [Lee 2005]
- ATAPR2; Arabidopsis thaliana [Kopriva 2001]
- Dde_1110; Oleidesulfovibrio alaskensis [Krumholz 2013]
- dissimilatory APS reductase; Pyrobaculum aerophilum, Thermodesulfobacterium commune, Thermodesulfovibrio yellowstonii, Desulfotalea psychrophila, Allochromatium vinosum, Desulfovibrio vulgaris, Desulfovibrio desulfuricans, Desulfobulbus sp., Olavius algarvensis, Syntrophobacter fumaroxidans, Desulforamulus reducens, Thiobacillus denitrificans, Caldivirga maquilingensis, Chlorobaculum tepidum, Candidatus Pelagibacter ubique [Meyer 2008]
- EAPR; Ulva intestinalis [Gao 2000]
- EiAPR; Ulva intestinalis [Kim 2006, Kim 2007]
- FAD, FeS-enzyme adenosine-5'-phosphosulfate reductase; Archaeoglobus fulgidus [Fritz 2005]
- LMAPR; Lemna minor [Kopriva 2001]

References:
[Prior 1999] Prior, A.; Uhrig, J.F.; Heins, L.; Wiesmann, A.; Lillig, C.H.; Stoltze, C.; Soll, J.; Schwenn, J.D. Structural and kinetic properties of adenylyl sulfate reductase from Catharanthus roseus cell cultures (1999), Biochim. Biophys. Acta, 1430, 25-38.
[Gao 2000] Gao, Y.; Schofield, O.M.E.; Leustek, T. Characterization of sulfate assimilation in marine algae focusing on the enzyme 5'-adenylylsulfate reductase (2000), Plant Physiol., 123, 1087-1096.
[Odom 1991] Odom, J.M.; Jessie, K.; Knodel, E.; Emptage, M. Immunological cross-reactivities of adenosine-5'-phosphate reductases from sulfate-reducing and sulfide-oxidizing bacteria (1991), Appl. Environ. Microbiol., 57, 727-733.
[Fritz 2002a] Fritz, G.; Roth, A.; Schiffer, A.; Buchert, T.; Bourenkov, G.; Bartunik, H.D.; Huber, H.; Stetter, K.O.; Kroneck, P.M.H.; Ermler, U. Structure of adenylylsulfate reductase from the hyperthermophilic Archaeoglobus fulgidus at 1.6-A resolution (2002), Proc. Natl. Acad. Sci. USA, 99, 1836-1841.
[Kopriva 2001] Kopriva, S.; Buchert, T.; Fritz, G.; Suter, M.; Weber, M.; Benda, R.; Schaller, J.; Feller, U.; Schurmann, P.; Schunemann, V.; Trautwein, A.X.; Kroneck, P.M.; Brunold, C. Plant adenosine 5'-phosphosulfate reductase is a novel iron-sulfur protein (2001), J. Biol. Chem., 276, 42881-42886.
[Adams 1971] Adams, C.A.; Warnes, G.M.; Nicholas, D.J.D. Preparation of labeled adensosine 5'-phosphosulfate using APS reductase from Thiobacillus denitrificans (1971), Anal. Biochem., 42, 207-213.
[Kim 2004] Kim, S.K.; Rahman, A.; Bick, J.A.; Conover, R.C.; Johnson, M.K.; Mason, J.T.; Hirasawa, M.; Leustek, T.; Knaff, D.B. Properties of the cysteine residues and iron-sulfur cluster of the assimilatory 5'-adenylyl sulfate reductase from Pseudomonas aeruginosa (2004), Biochemistry, 43, 13478-13486.
[Berndt 2004] Berndt, C.; Lillig, C.H.; Wollenberg, M.; Bill, E.; Mansilla, M.C.; de Mendoza, D.; Seidler, A.; Schwenn, J.D. Characterization and reconstitution of a 4Fe-4S adenylyl sulfate/phosphoadenylyl sulfate reductase from Bacillus subtilis (2004), J. Biol. Chem., 279, 7850-7855.
[Vauclare 2002] Vauclare, P.; Kopriva, S.; Fell, D.; Suter, M.; Sticher, L.; von Ballmoos, P.; Krahenbuhl, U.; den Camp, R.O.; Brunold, C. Flux control of sulphate assimilation in Arabidopsis thaliana: adenosine 5'-phosphosulphate reductase is more susceptible than ATP sulphurylase to negative control by thiols (2002), Plant J., 31, 729-740.
[Tsakraklides 2002] Tsakraklides, G.; Martin, M.; Chalam, R.; Tarczynski, M.C.; Schmidt, A.; Leustek, T. Sulfate reduction is increased in transgenic Arabidopsis thaliana expressing 5'-adenylylsulfate reductase from Pseudomonas aeruginosa (2002), Plant J., 32, 879-889.
[Carroll 2005a] Carroll, K.S.; Gao, H.; Chen, H.; Leary, J.A.; Bertozzi, C.R. Investigation of the iron-sulfur cluster in Mycobacterium tuberculosis APS reductase: implications for substrate binding and catalysis (2005), Biochemistry, 44, 14647-14657.
[Kim 2006] Kim, S.K.; Rahman, A.; Conover, R.C.; Johnson, M.K.; Mason, J.T.; Gomes, V.; Hirasawa, M.; Moore, M.L.; Leustek, T.; Knaff, D.B. Properties of the cysteine residues and the iron-sulfur cluster of the assimilatory 5-adenylyl sulfate reductase from Enteromorpha intestinalis (2006), Biochemistry, 45, 5010-5018.
[Kim 2007] Kim, S.K.; Gomes, V.; Gao, Y.; Chandramouli, K.; Johnson, M.K.; Knaff, D.B.; Leustek, T. The two-domain structure of 5-adenylylsulfate (APS) reductase from Enteromorpha intestinalis is a requirement for efficient APS reductase activity (2007), Biochemistry, 46, 591-601.
[Kim 2005] Kim, S.; Rahman, A.; Mason, J.T.; Hirasawa, M.; Conover, R.C.; Johnson, M.K.; Miginiac-Maslow, M.; Keryer, E.; Knaff, D.B.; Leustek, T. The interaction of 5-adenylylsulfate reductase from Pseudomonas aeruginosa with its substrates (2005), Biochim. Biophys. Acta, 1710, 103-112.
[Lopez-Cortes 2005] Lopez-Cortes, A.; Bursakov, S.; Figueiredo, A.; Thapper, A.E.; Todorovic, S.; Moura, J.J.; Ollivier, B.; Moura, I.; Fauque, G. Purification and preliminary characterization of tetraheme cytochrome c3 and adenylylsulfate reductase from the peptidolytic sulfate-reducing bacterium Desulfovibrio aminophilus DSM 12254 (2005), Bioinorg. Chem. Appl., 3, 81-91.
[Minglin 2005] Minglin, L.; Yuxiu, Z.; Tuanyao, C. Identification of genes up-regulated in response to Cd exposure in Brassica juncea L (2005), Gene, 363, 151-158.
[Gao 2007] Gao, H.; Leary, J.; Carroll, K.S.; Bertozzi, C.R.; Chen, H. Noncovalent Complexes of APS Reductase from M. tuberculosis: Delineating a Mechanistic Model Using ESI-FTICR MS (2007), J. Am. Soc. Mass Spectrom., 18, 167-178.
[Fritz 2005] Fritz, G.; Einsle, O.; Rudolf, M.; Schiffer, A.; Kroneck, P.M. Key bacterial multi-centered metal enzymes involved in nitrate and sulfate respiration (2005), J. Mol. Microbiol. Biotechnol., 10, 223-233.
[Lee 2005] Lee, S. Cysteine does not repress adenosine-5-phosphosulfate reductase through its conversion to either sulfate or glutathione (2005), J. Plant Biol., 48, 57-63.
[Martin 2005] Martin, M.N.; Tarczynski, M.C.; Shen, B.; Leustek, T. The role of 5-adenylylsulfate reductase in controlling sulfate reduction in plants (2005), Photosynth. Res., 86, 309-323.
[Sors 2005] Sors, T.G.; Ellis, D.R.; Na, G.N.; Lahner, B.; Lee, S.; Leustek, T.; Pickering, I.J.; Salt, D.E. Analysis of sulfur and selenium assimilation in Astragalus plants with varying capacities to accumulate selenium (2005), Plant J., 42, 785-797.
[Carroll 2005b] Carroll, K.S.; Gao, H.; Chen, H.; Stout, C.D.; Leary, J.A.; Bertozzi, C.R. A conserved mechanism for sulfonucleotide reduction (2005), PLoS Biol., 3, 1418-1435.
[Cumming 2007] Cumming, M.; Leung, S.; McCallum, J.; McManus, M.T. Complex formation between recombinant ATP sulfurylase and APS reductase of Allium cepa (L.) (2007), FEBS Lett., 581, 4139-4147.
[Meyer 2008] Meyer, B.; Kuever, J. Homology modeling of dissimilatory APS reductases (AprBA) of sulfur-oxidizing and sulfate-reducing prokaryotes (2008), PLoS ONE, 3, e1514.
[Cosconati 2008] Cosconati, S.; Hong, J.A.; Novellino, E.; Carroll, K.S.; Goodsell, D.S.; Olson, A.J. Structure-based virtual screening and biological evaluation of Mycobacterium tuberculosis adenosine 5'-phosphosulfate reductase inhibitors (2008), J. Med. Chem., 51, 6627-6630.
[Ben-Dov 2007] Ben-Dov, E.; Brenner, A.; Kushmaro, A. Quantification of sulfate-reducing bacteria in industrial wastewater, by real-time polymerase chain reaction (PCR) using dsrA and apsA genes (2007), Microb. Ecol., 54, 439-451.
[Meyer 2007] Meyer, B.; Kuever, J. Molecular analysis of the distribution and phylogeny of dissimilatory adenosine-5-phosphosulfate reductase-encoding genes (aprBA) among sulfur-oxidizing prokaryotes (2007), Microbiology, 153, 3478-3498.
[Koprivova 2008] Koprivova, A.; North, K.A.; Kopriva, S. Complex signaling network in regulation of adenosine 5-phosphosulfate reductase by salt stress in Arabidopsis roots (2008), Plant Physiol., 146, 1408-1420.
[Ogata 2008] Ogata, H.; Goenka Agrawal, A.; Kaur, A.P.; Goddard, R.; Gaertner, W.; Lubitz, W. Purification, crystallization and preliminary X-ray analysis of adenylylsulfate reductase from Desulfovibrio vulgaris Miyazaki F (2008), Acta Crystallogr. Sect. F, 64, 1010-1012.
[Zheng 2009] Zheng, C.; Zhang, Y.; Liu, Y.; Wu, A.; Xia, L.; Zeng, J.; Liu, J.; Qiu, G. Characterization and reconstitute of a [Fe4S4] adenosine 5-phosphosulfate reductase from Acidithiobacillus ferrooxidans (2009), Curr. Microbiol., 58, 586-592.
[Chiang 2009] Chiang, Y.L.; Hsieh, Y.C.; Fang, J.Y.; Liu, E.H.; Huang, Y.C.; Chuankhayan, P.; Jeyaraman, J.; Liu, M.Y.; Chan, S.I.; Chen, C.J. Crystal structure of adenylylsulfate reductase from Desulfovibrio gigas suggests a potential self-regulation mechanism involving the C-terminus of the beta-subunit (2009), J. Bacteriol., 191, 7597-7608.
[Roth 2000] Roth, A.; Fritz, G.; Buechert, T.; Huber, H.; Stetter, K.O.; Ermler, U.; Kroneck, P.M. Crystallization and preliminary X-ray analysis of adenylylsulfate reductase from Archaeoglobus fulgidus (2000), Acta Crystallogr. Sect. D, 56, 1673-1675.
[Lampreia 1991] Lampreia, J.; Fauque, G.; Speich, N.; Dahl, C.; Moura, I.; Trueper, H.G.; Moura, J.J. Spectroscopic studies on APS reductase isolated from the hyperthermophilic sulfate-reducing archaebacterium Archaeglobus fulgidus (1991), Biochem. Biophys. Res. Commun., 181, 342-347.
[Speich 1994] Speich, N.; Dahl, C.; Heisig, P.; Klein, A.; Lottspeich, F.; Stetter, K.O.; Trueper, H.G. Adenylylsulphate reductase from the sulphate-reducing archaeon Archaeoglobus fulgidus: cloning and characterization of the genes and comparison of the enzyme with other iron-sulphur flavoproteins (1994), Microbiology, 140, 1273-1284.
[Fang 2011] Fang, J.; Chiang, Y.; Hsieh, Y.; Wang, V.; Huang, Y.; Chuankhayan, P.; Yang, M.; Liu, M.; Chan, S.; Chen, C. Crystallization of adenylylsulfate reductase from Desulfovibrio gigas: A strategy based on controlled protein oligomerization (2011), Cryst. Growth Des., 11, 2127-2134.
[Basen 2011] Basen, M.; Krueger, M.; Milucka, J.; Kuever, J.; Kahnt, J.; Grundmann, O.; Meyerdierks, A.; Widdel, F.; Shima, S. Bacterial enzymes for dissimilatory sulfate reduction in a marine microbial mat (Black Sea) mediating anaerobic oxidation of methane (2011), Environ. Microbiol., 13, 1370-1379.
[Dos Santos 2014] Dos Santos, E.S.; de Souza, L.C.; de Assis, P.N.; Almeida, P.F.; Ramos-de-Souza, E. Novel potential inhibitors for adenylylsulfate reductase to control souring of water in oil industries (2014), J. Biomol. Struct. Dyn., 32, 1780-1792.
[Xiang 2014] Xiang, X.; Pan, G.; Rong, T.; Zheng, Z.L.; Leustek, T. A luciferase-based method for assay of 5-adenylylsulfate reductase (2014), Anal. Biochem., 460, 22-28 .
[Krumholz 2013] Krumholz, L.R.; Wang, L.; Beck, D.A.; Wang, T.; Hackett, M.; Mooney, B.; Juba, T.R.; McInerney, M.J.; Meyer, B.; Wall, J.D.; Stahl, D.A. Membrane protein complex of APS reductase and Qmo is present in Desulfovibrio vulgaris and Desulfovibrio alaskensis (2013), Microbiology, 159, 2162-2168 .
[Tong 2014] Tong, Z.; Xie, C.; Ma, L.; Liu, L.; Jin, Y.; Dong, J.; Wang, T. Co-expression of bacterial aspartate kinase and adenylylsulfate reductase genes substantially increases sulfur amino acid levels in transgenic alfalfa (Medicago sativa L.) (2014), PLoS ONE, 9, e88310 .
[Kushkevych 2020] Kushkevych, I.; Abdulina, D.; Kovac, J.; Dordevic, D.; Vitezova, M.; Iutynska, G.; Rittmann, S.K.R. Adenosine-5'-phosphosulfate- and sulfite reductases activities of sulfate-reducing bacteria from various environments (2020), Biomolecules, 10, 1-15 .
[Sim 2019] Sim, M.S.; Ogata, H.; Lubitz, W.; Adkins, J.F.; Sessions, A.L.; Orphan, V.J.; McGlynn, S.E. Role of APS reductase in biogeochemical sulfur isotope fractionation (2019), Nat. Commun., 10, 44 .